L-lysine biosynthesis via DAP pathway in Methanopyrus kandleri (strain AV19 / DSM 6324 / JCM 9639 / NBRC 100938)

Class: Amino-acid biosynthesis

Sub-pathway: (S)-tetrahydrodipicolinate from L-aspartate
Step 3 of 4: 4-hydroxy-tetrahydrodipicolinate synthase, gene dapA (MK1607), UniProt Q8TUZ4, EC 4.3.3.7
  L-aspartate 4-semialdehyde + pyruvate = (2S,4S)-4-hydroxy-2,3,4,5-tetrahydrodipicolinate + H2O + H(+) [RHEA:34171]
  Location: Cytoplasm
  Evidence for the pathway: by sequence model
Step 4 of 4: 4-hydroxy-tetrahydrodipicolinate reductase, gene dapB (MK1422), UniProt Q8TVG7, EC 1.17.1.8
  (S)-2,3,4,5-tetrahydrodipicolinate + NAD(+) + H2O = (2S,4S)-4-hydroxy-2,3,4,5-tetrahydrodipicolinate + NADH + H(+) [RHEA:35323]
  (S)-2,3,4,5-tetrahydrodipicolinate + NADP(+) + H2O = (2S,4S)-4-hydroxy-2,3,4,5-tetrahydrodipicolinate + NADPH + H(+) [RHEA:35331]
  Location: Cytoplasm
  Function: Catalyzes the conversion of 4-hydroxy-tetrahydrodipicolinate (HTPA) to tetrahydrodipicolinate.
  Evidence for the pathway: by sequence model

Sub-pathway: LL-2,6-diaminopimelate from (S)-tetrahydrodipicolinate (acetylase route)
Step 1 of 3: 2,3,4,5-tetrahydropyridine-2,6-dicarboxylate N-acetyltransferase, gene dapH (MK0435), UniProt Q8TY70, EC 2.3.1.89
  (S)-2,3,4,5-tetrahydrodipicolinate + acetyl-CoA + H2O = L-2-acetamido-6-oxoheptanedioate + CoA [RHEA:13085]
  Function: Catalyzes the transfer of an acetyl group from acetyl-CoA to tetrahydrodipicolinate.
  Evidence for the pathway: by sequence model

Sub-pathway: DL-2,6-diaminopimelate from LL-2,6-diaminopimelate
Step 1 of 1: Diaminopimelate epimerase, gene dapF (MK0434), UniProt Q8TY71, EC 5.1.1.7
  (2S,6S)-2,6-diaminopimelate = meso-2,6-diaminopimelate [RHEA:15393]
  Location: Cytoplasm
  Function: Catalyzes the stereoinversion of LL-2,6-diaminopimelate (L,L-DAP) to meso-diaminopimelate (meso-DAP), a precursor of L-lysine.
  Evidence for the pathway: by sequence model
